ATP-dependent Clp protease proteolytic subunit (clpP, UniProt P0A6G7)

Organism: Escherichia coli K-12
EC: 3.4.21.92
Copies in the complex: 14

Function
Cleaves peptides in various proteins in a process that requires ATP hydrolysis. Has a chymotrypsin-like activity. Plays a major role in the degradation of misfolded proteins. May play the role of a master protease which is attracted to different substrates by different specificity factors such as ClpA or ClpX. Participates in the final steps of RseA-sigma-E degradation, liberating sigma-E to induce the extracytoplasmic-stress response. Degrades antitoxin MazE

Reactions it takes part in
ATP-dependent clp protease proteolytic subunit => ATP-dependent Clp protease proteolytic subunit